Organism: Homo sapiens

Regulation collected from pathway and interaction resources:
1. Signalling regulators without a cited paper, each inhibits [this gene product]: GRK1, GRK7 [Wang]
2. RORB (Nuclear receptor ROR-beta) induces transcription of [this gene product] [SIGNOR; PMID 19381306]

Intercellular roles and location: cell surface, extracellular, plasma membrane, plasma membrane transmembrane, receptor, transmembrane

Target: OPN1MW
Identifier: P04001
Protein name: Medium-wave-sensitive opsin 1